ModelSEED biochemistry: compounds

Adiantifoline (cpd06218): formula C42H52N2O9, charge 2, mass 726.0; SMILES COc1cc(C[C@H]2c3cc(OC)c(OC)cc3CC[NH+]2C)c(Oc2cc3c(cc2OC)-c2c(OC)c(OC)c(OC)c4c2[C@H](C3)[NH+](C)CC4)cc1OC; InChIKey UEKRHVIBSZVFQN-KYJUHHDHSA-P; KEGG C09323
(+)-Adlumine (cpd06219): formula C21H22NO6, charge 1, mass 383.0; SMILES COc1cc2c(cc1OC)[C@@H]([C@H]1OC(=O)c3c1ccc1c3OCO1)[NH+](C)CC2; InChIKey SZDGAZFTAUFFQH-OALUTQOASA-O; KEGG C09324
Aknadicine (cpd06220): formula C19H24NO5, charge 1, mass 345.0; SMILES COC1=C(OC)[C@@]23CCc4ccc(OC)c(O)c4[C@]2(CC[NH2+]3)CC1=O; InChIKey KTRLYLXLXTXHPM-RBUKOAKNSA-O; KEGG C09325
Alamarine (cpd06221): formula C19H18N2O4, charge 0, mass 338.0; SMILES COc1cc2c(cc1O)-c1cc3c([C@@H](C)O)cncc3c(=O)n1CC2; InChIKey HDIPTJUHEOGXQC-SNVBAGLBSA-N; KEGG C09326
Alangicine (cpd06222): formula C28H37N2O5, charge 1, mass 480.0; SMILES CC[C@H]1C[NH+]2CCc3c(cc(OC)c(OC)c3O)[C@@H]2C[C@@H]1CC1=NCCc2cc(O)c(OC)cc21; InChIKey RVJBPTBCDSPZDC-CEXJFXJFSA-O; KEGG C09327
Alangimarckine (cpd06223): formula C29H39N3O3, charge 2, mass 475.0; SMILES CC[C@H]1C[NH+]2CCc3c(cc(OC)c(OC)c3O)[C@@H]2C[C@@H]1C[C@H]1[NH2+]CCc2c1[nH]c1ccccc21; InChIKey BZIKDLPHKDIUHH-PCYHDRSOSA-P; KEGG C09328; reaction: Deoxytubulosine => Alangimarckine (rxn04125)
Alangimarine (cpd06224): formula C19H16N2O3, charge 0, mass 320.0; SMILES C=Cc1cncc2c(=O)n3c(cc12)-c1cc(O)c(OC)cc1CC3; InChIKey JWOCTFIJQXTYOK-UHFFFAOYSA-N; KEGG C09329
Alangiside (cpd06225): formula C25H31NO10, charge 0, mass 505.0; SMILES C=C[C@H]1[C@H](O[C@@H]2O[C@H](CO)[C@@H](O)[C@H](O)[C@H]2O)OC=C2C(=O)N3CCc4cc(OC)c(O)cc4[C@H]3C[C@H]21; InChIKey BCYNGTTVQNJTCV-MDXCLUIBSA-N; KEGG C09330; reaction: Demethylalangiside <=> Alangiside (rxn04117)
Alpinine (cpd06226): formula C23H29NO6, charge 0, mass 415.0; SMILES COc1cc2c(cc1OC)[C@@H]1O[C@H](OC)c3c(ccc(OC)c3OC)[C@H]1N(C)CC2; InChIKey NGGOLDIRUNJLSH-GIWBLDEGSA-N; KEGG C09331
Amurensine (cpd06228): formula C19H20NO4, charge 1, mass 325.0; SMILES COc1cc2c(cc1O)[C@H]1C[NH+](C)[C@@H](C2)c2cc3c(cc21)OCO3; InChIKey BXWVSGUITWLTOD-CABCVRRESA-O; KEGG C09333
Amurine (cpd06229): formula C19H20NO4, charge 1, mass 325.0; SMILES COC1=C[C@]23CC[NH+](C)[C@H](Cc4cc5c(cc42)OCO5)C3=CC1=O; InChIKey HTAGIZQYGRLQQX-AUUYWEPGSA-O; KEGG C09334
Ancistrocladine (cpd06230): formula C25H30NO4, charge 1, mass 407.0; SMILES COc1cc(O)c(-c2c(C)cc(OC)c3c(OC)cccc23)c2c1[C@H](C)[NH2+][C@@H](C)C2; InChIKey XUFOYASAFNKRRE-GJZGRUSLSA-O; KEGG C09335
Angoline (cpd06231): formula C22H21NO5, charge 0, mass 379.0; SMILES COc1ccc2c(c1OC)C(OC)N(C)c1c-2ccc2cc3c(cc12)OCO3; InChIKey LVWAKZBZWYHYCJ-UHFFFAOYSA-N; KEGG C09336
Ankorine (cpd06232): formula C19H30NO4, charge 1, mass 335.0; SMILES CC[C@H]1C[NH+]2CCc3c(cc(OC)c(OC)c3O)[C@@H]2C[C@@H]1CCO; InChIKey UYQRWUWLBSTWCM-XEZPLFJOSA-O; KEGG C09337; reaction: H2O + Protoemetine <=> Ankorine (rxn04126)
Anolobine (cpd06233): formula C17H16NO3, charge 1, mass 281.0; SMILES Oc1ccc2c(c1)C[C@H]1[NH2+]CCc3cc4c(c-2c31)OCO4; InChIKey LTSPCGWFQLHECP-CYBMUJFWSA-O; synonyms Annolobine; KEGG C09338
Anonaine (cpd06234): formula C17H16NO2, charge 1, mass 265.0; SMILES c1ccc2c(c1)C[C@H]1[NH2+]CCc3cc4c(c-2c31)OCO4; InChIKey VZTUKBKUWSHDFM-CYBMUJFWSA-O; synonyms (-)-Annonaine; KEGG C09339
(-)-Apoglaziovine (cpd06235): formula C18H20NO3, charge 1, mass 297.0; SMILES COc1cc2c3c(c1O)-c1cc(O)ccc1C[C@H]3[NH+](C)CC2; InChIKey QZGHIQMJUDEEIB-CQSZACIVSA-O; KEGG C09340
(-)-Argemonine (cpd06236): formula C21H26NO4, charge 1, mass 355.0; SMILES COc1cc2c(cc1OC)[C@@H]1Cc3cc(OC)c(OC)cc3[C@H](C2)[NH+]1C; InChIKey QEOWCPFWLCIQSL-IRXDYDNUSA-O; synonyms Argemonine; KEGG C09341
Armepavine (cpd06237): formula C19H24NO3, charge 1, mass 313.0; SMILES COc1cc2c(cc1OC)[C@@H](Cc1ccc(O)cc1)[NH+](C)CC2; InChIKey ZBKFZIUKXTWQTP-QGZVFWFLSA-O; KEGG C09342
Atheroline (cpd06238): formula C19H15NO5, charge 0, mass 337.0; SMILES COc1cc2c(cc1O)C(=O)c1nccc3cc(OC)c(OC)c-2c13; InChIKey VITQCDLNBVTCJS-UHFFFAOYSA-N; KEGG C09343
Artemisin (cpd06239): formula C15H18O4, charge 0, mass 262.0; SMILES CC1=C2[C@H]3OC(=O)[C@@H](C)[C@@H]3[C@@H](O)C[C@@]2(C)C=CC1=O; InChIKey LUHMMHZLDLBAKX-DBIGVJDZSA-N; KEGG C09344
Artemorin (cpd06240): formula C15H20O3, charge 0, mass 248.0; SMILES C=C1CC[C@H]2C(=C)C(=O)O[C@@H]2/C=C(\C)CC[C@H]1O; InChIKey JNHKVMWTQCZYHK-CVZWCJCVSA-N; KEGG C09345
Autumnolide (cpd06241): formula C15H20O5, charge 0, mass 280.0; SMILES C=C1C(=O)O[C@@H]2C[C@@H](C)[C@@H]3[C@H]4O[C@H]4[C@H](O)[C@@]3(C)[C@@H](O)[C@H]12; InChIKey NWSWVIKHALGAER-KVLFNOHQSA-N; KEGG C09346
Atherospermidine (cpd06242): formula C18H11NO4, charge 0, mass 305.0; SMILES COc1c2c(c3c4c(nccc14)C(=O)c1ccccc1-3)OCO2; InChIKey MDFFNDBAEOHIDY-UHFFFAOYSA-N; KEGG C09347
Backebergine (cpd06243): formula C11H11NO2, charge 0, mass 189.0; SMILES COc1cc2ccncc2cc1OC; InChIKey JAJVYESKUNMYPN-UHFFFAOYSA-N; synonyms 6,7-Dimethoxyisoquinoline; KEGG C09348
Baileyin (cpd06244): formula C15H20O4, charge 0, mass 264.0; SMILES C=C1C(=O)O[C@H]2C/C(C)=C\[C@@H](O)C[C@@]3(C)O[C@@H]3C[C@H]12; InChIKey PRFWDFBVAWMKOR-BBWOBEDSSA-N; KEGG C09349
Bakkenolide A (cpd06245): formula C15H22O2, charge 0, mass 234.0; SMILES C=C1COC(=O)[C@@]12C[C@H]1CCC[C@H](C)[C@@]1(C)C2; InChIKey OVXAYHNZXBOVPV-QMGNLALYSA-N; KEGG C09350
Budlein A (cpd06246): formula C20H22O7, charge 0, mass 374.0; SMILES C=C1C(=O)O[C@@H]2/C=C(/CO)C3=CC(=O)[C@@](C)(C[C@@H](OC(=O)/C(C)=C\C)[C@@H]12)O3; InChIKey BMVJFNLJSZHNNS-ZXRHVTAXSA-N; KEGG C09351
Bebeerine (cpd06247): formula C36H40N2O6, charge 2, mass 596.0; SMILES COc1cc2c3cc1Oc1cc(ccc1O)C[C@H]1c4c(cc(OC)c(O)c4Oc4ccc(cc4)C[C@@H]3[NH+](C)CC2)CC[NH+]1C; InChIKey NGZXDRGWBULKFA-NSOVKSMOSA-P; synonyms (+)-Bebeerine; KEGG C09352
Calaxin (cpd06248): formula C19H20O6, charge 0, mass 344.0; SMILES C=C(C)C(=O)O[C@@H]1C[C@@]2(C)OC(=CC2=O)/C(C)=C\[C@H]2OC(=O)C(=C)[C@@H]21; InChIKey RYBHZNMPMHOBAR-IRNKKCRZSA-N; KEGG C09353
Canin (cpd06249): formula C15H18O5, charge 0, mass 278.0; SMILES C=C1C(=O)O[C@H]2[C@H]1CC[C@@](C)(O)[C@]13O[C@H]1[C@H]1O[C@@]1(C)[C@H]23; InChIKey KXLUWEYBZBGJRZ-POEOZHCLSA-N; KEGG C09354
Chamissonin (cpd06250): formula C15H20O4, charge 0, mass 264.0; SMILES C=C1C(=O)O[C@H]2C/C(C)=C/C[C@@H](O)/C(C)=C/[C@@H](O)[C@H]12; InChIKey OFUAVIXDDSZNME-BRWWALNOSA-N; KEGG C09355
Chamissonin diacetate (cpd06251): formula C19H24O6, charge 0, mass 348.0; SMILES C=C1C(=O)O[C@H]2C/C(C)=C/C[C@@H](OC(C)=O)/C(C)=C/[C@@H](OC(C)=O)[C@H]12; InChIKey DEBBYPCBXVYUCZ-WZLFHOKTSA-N; KEGG C09356
Berbamine (cpd06252): formula C37H42N2O6, charge 2, mass 610.0; SMILES COc1cc2c3cc1Oc1c(OC)c(OC)cc4c1[C@@H](Cc1ccc(O)c(c1)Oc1ccc(cc1)C[C@@H]3[NH+](C)CC2)[NH+](C)CC4; InChIKey DFOCUWZXJBAUSQ-URLMMPGGSA-P; KEGG C09357
Chlorochrymorin (cpd06253): formula C15H19ClO5, charge 0, mass 314.0; SMILES C=C1C(=O)O[C@H]2[C@H]1C[C@@H]([C@H](C)O)[C@@]13O[C@@H]1[C@@H](Cl)[C@](C)(O)[C@H]23; InChIKey VTKBHHKUNBJMHE-HWXSHQRMSA-N; KEGG C09358
Chlorohyssopifolin A (cpd06254): formula C19H24Cl2O7, charge 0, mass 434.0; SMILES C=C1C(=O)O[C@H]2[C@H]1[C@@H](OC(=O)C(C)(O)CCl)CC(=C)[C@@H]1C[C@@H](O)[C@](O)(CCl)[C@H]21; InChIKey NUVAJKJDTZTFLK-KPSOQAITSA-N; KEGG C09359
Berberastine (cpd06255): formula C20H18NO5, charge 1, mass 352.0; SMILES COc1ccc2cc3[n+](cc2c1OC)CC(O)c1cc2c(cc1-3)OCO2; InChIKey VFCGRXCCUHLLIP-UHFFFAOYSA-N; KEGG C09360
Chromolaenide (cpd06256): formula C22H28O7, charge 0, mass 404.0; SMILES C=C1C(=O)O[C@@H]2/C=C(/C)[C@@H](OC(C)=O)C/C=C(\C)C[C@@H](OC(=O)/C(C)=C/CO)[C@@H]12; InChIKey FOCCASNSHDSZLN-CGZYOCHMSA-N; KEGG C09361
Cnicin (cpd06257): formula C20H26O7, charge 0, mass 378.0; SMILES C=C1C(=O)O[C@@H]2/C=C(\CO)CC/C=C(\C)C[C@H](OC(=O)C(=C)[C@@H](O)CO)[C@@H]12; InChIKey ZTDFZLVUIVPZDU-QGNHJMHWSA-N; KEGG C09362
Conchosin A (cpd06258): formula C15H18O5, charge 0, mass 278.0; SMILES C=C1C(=O)O[C@@H]2[C@H]1CC[C@@H]1CO[C@@H]3CC(=O)[C@]2(C)[C@]13O; InChIKey FMMLMVQJDDLENY-IUYSZMJMSA-N; KEGG C09363
Bicuculline (cpd06259): formula C20H18NO6, charge 1, mass 367.0; SMILES C[NH+]1CCc2cc3c(cc2[C@H]1[C@@H]1OC(=O)c2c1ccc1c2OCO1)OCO3; InChIKey IYGYMKDQCDOMRE-ZWKOTPCHSA-O; KEGG C09364
Boldine (cpd06260): formula C19H21NO4, charge 0, mass 327.0; SMILES COc1cc2c(cc1O)C[C@H]1c3c(cc(O)c(OC)c3-2)CCN1C; InChIKey LZJRNLRASBVRRX-ZDUSSCGKSA-N; KEGG C09365
Bracteoline (cpd06261): formula C19H21NO4, charge 0, mass 327.0; SMILES COc1cc2c(cc1O)-c1c(O)c(OC)cc3c1[C@H](C2)N(C)CC3; InChIKey PLEOQAHCVRVCDL-ZDUSSCGKSA-N; KEGG C09366
Bulbocapnine (cpd06262): formula C19H20NO4, charge 1, mass 325.0; SMILES COc1ccc2c(c1O)-c1c3c(cc4c1[C@H](C2)[NH+](C)CC4)OCO3; InChIKey LODGIKWNLDQZBM-LBPRGKRZSA-O; synonyms (+)-bulbocapnine; (7aS)-12-hydroxy-11-methoxy-7-methyl-6,7,7a,8-tetrahydro-2H,5H-[1,3]benzodioxolo[6,5,4-de]benzo[g]quinolin-7-ium; (S)-bulbocapnine; (S)-bulbocapnine(1+); KEGG C09367; MetaCyc CPD-19774; ChEBI 134215; reaction: S-Adenosyl-L-methionine + Bulbocapnine <=> S-Adenosyl-homocysteine + H+ + (S)-N-methylbulbocapnine (rxn53172)
(-)-Caaverine (cpd06263): formula C17H18NO2, charge 1, mass 267.0; SMILES COc1cc2c3c(c1O)-c1ccccc1C[C@H]3[NH2+]CC2; InChIKey DUSFBAYEYGRYOT-CYBMUJFWSA-O; synonyms Noraporphin-1-ol, 2-methoxy-; KEGG C09368
Calafatimine (cpd06264): formula C38H41N2O7, charge 1, mass 637.0; SMILES COc1cc2c3cc1Oc1c(OC)c(OC)cc4c1[C@@H](Cc1ccc(OC)c(c1OC)Oc1ccc(cc1)CC3=NCC2)[NH+](C)CC4; InChIKey VQYWPFJBVAHLLO-GDLZYMKVSA-O; KEGG C09369
Cancentrine (cpd06265): formula C36H35N2O7, charge 1, mass 606.0; SMILES COc1ccc2c(c1O)Oc1c(OC)ccc3c1C1=C2C(=O)[C@]2(C[C@@H]4[C@@H]5Cc6ccc(OC)c7c6[C@]4(CC[NH+]5C)[C@@H]2O7)N1CC3; InChIKey XWPPHGONALRWBY-SMUAMFJKSA-O; KEGG C09370
Capaurine (cpd06266): formula C21H25NO5, charge 0, mass 371.0; SMILES COc1cc2c(c(O)c1OC)[C@@H]1Cc3ccc(OC)c(OC)c3CN1CC2; InChIKey GSPIMPLJQOCBFY-HNNXBMFYSA-N; KEGG C09371
Capnoidine (cpd06267): formula C20H18NO6, charge 1, mass 367.0; SMILES C[NH+]1CCc2cc3c(cc2[C@@H]1[C@@H]1OC(=O)c2c1ccc1c2OCO1)OCO3; InChIKey IYGYMKDQCDOMRE-QZTJIDSGSA-O; synonyms (-)-Adlumidine; KEGG C09372
Conchosin B (cpd06268): formula C17H20O6, charge 0, mass 320.0; SMILES C=C1C(=O)O[C@@H]2[C@H]1CC[C@H](COC(C)=O)[C@]1(O)C=CC(=O)[C@@]21C; InChIKey NQPJUMKNIKXOLH-BEANVFONSA-N; KEGG C09373
Confertiflorin (cpd06269): formula C17H22O5, charge 0, mass 306.0; SMILES C=C1C(=O)O[C@@H]2[C@H]1[C@@H](OC(C)=O)C[C@H](C)[C@@H]1CCC(=O)[C@@]21C; InChIKey VWBKXLDATRBPOE-VICSMPQUSA-N; synonyms (+)-Confertiflorin; KEGG C09374
Carnegine (cpd06270): formula C13H20NO2, charge 1, mass 221.0; SMILES COc1cc2c(cc1OC)[C@H](C)[NH+](C)CC2; InChIKey HRSIPKSSEVRSPG-VIFPVBQESA-O; synonyms (+-)-Carnegine; KEGG C09375
Confertifolin (cpd06271): formula C15H22O2, charge 0, mass 234.0; SMILES CC1(C)CCC[C@]2(C)C3=C(CC[C@@H]12)C(=O)OC3; InChIKey ZERYGJQXPPRRCW-SWLSCSKDSA-N; KEGG C09376
Caseadine (cpd06272): formula C20H23NO4, charge 0, mass 341.0; SMILES COc1cc2c(cc1OC)CN1CCc3ccc(OC)c(O)c3[C@@H]1C2; InChIKey HXHKKYNHNQVAAX-HNNXBMFYSA-N; KEGG C09377
Confertin (cpd06273): formula C15H20O3, charge 0, mass 248.0; SMILES C=C1C(=O)O[C@@H]2C[C@H](C)[C@@H]3CCC(=O)[C@@]3(C)C[C@H]12; InChIKey DCKYPAZZUYXYTC-HBKJAXODSA-N; KEGG C09378
Coriamyrtin (cpd06274): formula C15H18O5, charge 0, mass 278.0; SMILES C=C(C)[C@@H]1[C@@H]2C[C@]3(C)[C@@](O)([C@H]4O[C@H]4[C@]34CO4)[C@H]1C(=O)O2; InChIKey BWWDLKVKPVKBGJ-TWMZOSGRSA-N; KEGG C09379
Cassyfiline (cpd06275): formula C19H20NO5, charge 1, mass 341.0; SMILES COc1cc2c(cc1O)C[C@@H]1[NH2+]CCc3c(OC)c4c(c-2c31)OCO4; InChIKey FZXIOJQNDYKPCE-LBPRGKRZSA-O; synonyms Cassythine; KEGG C09380
Coronopilin (cpd06276): formula C15H20O4, charge 0, mass 264.0; SMILES C=C1C(=O)O[C@@H]2[C@H]1CC[C@H](C)[C@]1(O)CCC(=O)[C@@]21C; InChIKey GEUJJEYGSRWXPC-JISBIHODSA-N; KEGG C09381
alpha-Cyclocostunolide (cpd06278): formula C15H20O2, charge 0, mass 232.0; SMILES C=C1C(=O)O[C@@H]2[C@H]3C(C)=CCC[C@]3(C)CC[C@@H]12; InChIKey UHODXTMZSDNATP-SFDCQRBFSA-N; KEGG C09383
beta-Cyclocostunolide (cpd06279): formula C15H20O2, charge 0, mass 232.0; SMILES C=C1CCC[C@]2(C)CC[C@H]3C(=C)C(=O)O[C@@H]3[C@@H]12; InChIKey XUYAKPXYKQEFPD-SFDCQRBFSA-N; KEGG C09384